Penk (MGI:MGI:104629)
Organism: Mus musculus
Type: Gene Ontology causal activity model

Annotated activities:
- Penk acts causally upstream of or within sensory perception of pain [PMID 8849726]
- Penk acts causally upstream of or within locomotory behavior [PMID 8849726]
- Penk acts causally upstream of or within aggressive behavior [PMID 8849726]
- Penk acts causally upstream of or within response to bacterium [PMID 23012479]
- Penk acts causally upstream of or within behavioral fear response [PMID 11172058]
- Penk acts causally upstream of or within startle response [PMID 8849726]